Pathway figure: Oncogenic pathways in ABC-DLBCLThe stimulation of several surface receptors, including the B-cell receptor (BCR), CD40 or Toll-like receptors, triggers signaling cascades resulting in the activation of the NF-kB pathway
Paper: Molecular Pathogenesis of Diffuse Large B-cell Lymphoma. Christof Schneider, et al. Semin Diagn Pathol. ;28(2):167-177. PMC3562715, Figure 2
Possible Homo sapiens genes, matched automatically to the figure's text: CD40, CD79A, CD79B, CARD11, MYD88, IRF4, BCL6

Caption: Oncogenic pathways in ABC-DLBCLThe stimulation of several surface receptors, including the B-cell receptor (BCR), CD40 or Toll-like receptors, triggers signaling cascades resulting in the activation of the NF-kB pathway. In ABC-DLBCL, NF-kB is constitutively activated and several genetic lesions that contribute to this activation have been identified.
